Regulator: vinorelbine L-tartrate
Type: chemical
Organism: Homo sapiens
Identifier: CHEBI:32296

Targets:
1. vinorelbine L-tartrate (chemical) down-regulates the activity of TUBB by chemical inhibition. PMID 7740336